SEMA3A mutation
KEGG variant 10371v1, Homo sapiens
Type: Loss of function
Gene: SEMA3A  semaphorin-3A precursor

Variations
* mutations; OmimVar: 603961

Networks
* Cytoskeleton in neurons (nt06541)

Diseases
* Hypogonadotropic hypogonadism (H00255)

References
* Hanchate NK et al. SEMA3A, a gene involved in axonal pathfinding, is mutated in patients with Kallmann syndrome. PLoS Genet 8:e1002896 (2012) doi:10.1371/journal.pgen.1002896
